Enzyme: Deleted entry
EC 1.6.6.9
Class: Oxidoreductases > Acting on NADH or NADPH > With a nitrogenous group as acceptor

Comment:
Deleted entry: The activity is now known to be catalysed by EC 1.7.2.3, trimethylamine-N-oxide reductase.

History:
EC 1.6.6.9 created 1972, deleted 2018
